MNXR201807: reaction in the MetaNetX namespace

Reaction: malonyl-CoA (MNXM1106093) + anthocyanin A7 (MNXM27514) = anthocyanin A9 (MNXM1368850) + CoA (MNXM727276)
Mass and charge balanced.

The same reaction in each source database:
- Rhea 72875: anthocyanin A7 + malonyl-CoA = anthocyanin A9 + CoA
